# sialic acid binding Ig-like lectin 8
KEGG ortholog K06748
Symbol: SIGLEC8

## Functional classification
  KEGG Orthology (KO) > Brite Hierarchies > Protein families: signaling and cellular processes > Lectins
  Lectins > I-type lectins (Siglecs)

## Genes in model organisms
  Homo sapiens (human): SIGLEC8

## References
  Floyd H et al. Siglec-8. A novel eosinophil-specific member of the immunoglobulin superfamily. J Biol Chem 275:861-6 (2000) PMID:10625619
